A KEGG ortholog group

Functional classification
* KEGG Orthology (KO) > Not Included in Pathway or Brite > Unclassified: metabolism > Enzymes with EC numbers
* Enzymes > 1. Oxidoreductases > 1.16  Oxidizing metal ions > 1.16.3  With oxygen as acceptor > 1.16.3.3  this ortholog

Name of this ortholog: manganese oxidase
KEGG ortholog K22348
Symbol: moxA
EC: 1.16.3.3

Cross-references
* COG: COG2132

References
* Ridge JP et al. A multicopper oxidase is essential for manganese oxidation and laccase-like activity in Pedomicrobium sp. ACM 3067. Environ Microbiol 9:944-53 (2007) PMID:17359266
